Ceramide and neurodegeneration: Susceptibility of neurons and oligodendrocytes to cell damage and death
Ceramide and neurodegeneration: Susceptibility of neurons and oligodendrocytes to cell damage and death. Arundhati Jana, et al. J Neurol Sci. ;278(1-2):5-15. PMC2660887, F1

Sphingomyelinases cleave sphingomyelin (represented as small circles around the membrane) to ceramide in response to different extracellular insults. Once ceramide is generated, different downstream targets including death-associated protein kinase (DAPK), kinase suppressor of Ras (KSR), protein kinase C (PKC) ζ, Rac, inducible nitric oxide synthase (iNOS), ceramide-activated protein phosphatase (CAPP), and c-Jun N-terminal kinase (JNK) are activated and the release of cytochrome C is augmented. On the other hand, the anti-apoptotic Akt - Bcl2 pathway is down-regulated. All these events eventually lead to apoptosis.
